A KEGG ortholog group

Pathways
  Cytokine-cytokine receptor interaction (map04060)
  Chemokine signaling pathway (map04062)

Functional classification
  KEGG Orthology (KO) > Brite Hierarchies > Protein families: signaling and cellular processes > G protein-coupled receptors
  KEGG Orthology (KO) > Brite Hierarchies > Protein families: signaling and cellular processes > Cytokine receptors
  KEGG Orthology (KO) > Brite Hierarchies > Protein families: signaling and cellular processes > CD molecules
  G protein-coupled receptors > Rhodopsin family > Chemokine > CXC Chemokine
  Cytokine receptors > Chemokine receptors > CXC Chemokine
  CD molecules > Proteins

Name of this ortholog: C-X-C chemokine receptor type 6
KEGG ortholog K04191
Symbol: CXCR6, CD186

Genes in model organisms
  Homo sapiens (human): CXCR6
  Mus musculus (house mouse): Cxcr6
  Rattus norvegicus (rat): Cxcr6

Cross-references
  GO: 0016494

References
  Deng HK et al. Expression cloning of new receptors used by simian and human immunodeficiency viruses. Nature 388:296-300 (1997) PMID:9230441
